# regulator of G-protein signaling 12
Class: protein
Family: R12 family
Genes: human RGS12; mouse Rgs12; rat Rgs12

Ligands:
- Z55627844 (inhibitor, inhibition; pIC50 4.7; human; PMID 40667230)